Class: transporter

Ligands:
1. Approved drug: bexagliflozin (inhibitor, inhibition, selective; pIC50 8.6; human; PMID 21737266)
2. Approved drug: canagliflozin (inhibitor, inhibition, non-selective; pIC50 8.4; human; PMID 22355316)
3. Approved drug: dapagliflozin (inhibitor, inhibition, selective; pIC50 9.3; human; PMID 20637636)
4. Approved drug: empagliflozin (inhibitor, inhibition, non-selective; pIC50 8.5; human; PMID 21985634)
5. Approved drug: enavogliflozin (inhibitor, inhibition; pIC50 9.1; human; PMID 32183468)
6. Approved drug: ertugliflozin (inhibitor, inhibition, selective; pIC50 9.1; human; PMID 21449606)
7. Approved drug: ipragliflozin (inhibitor, inhibition, selective; pIC50 8.1; human; PMID 22139434)
8. Approved drug: ipragliflozin (inhibitor, inhibition, selective; pIC50 8.2; mouse; PMID 22139434)
9. Approved drug: ipragliflozin (inhibitor, inhibition, selective; pIC50 8.2; rat; PMID 22139434)
10. Approved drug: janagliflozin (inhibitor, inhibition; pIC50 8.6; human)
11. Approved drug: olorigliflozin (inhibitor, inhibition; pIC50 8.9; human; PMID 31588657)
12. Approved drug: sotagliflozin (inhibitor, inhibition; pIC50 8.7; human; PMID 22739142)
13. Approved drug: tofogliflozin (inhibitor, inhibition, selective; pIC50 8.5; human; PMID 22889351)
14. licogliflozin (inhibitor, inhibition; pIC50 9.3; human)
15. remogliflozin (inhibitor, inhibition, non-selective; pKi 7.9; human; PMID 18583547)
16. sergliflozin (inhibitor, inhibition, non-selective; pKi 6.8; human; PMID 17050778)

Target: Sodium/glucose cotransporter 2
Family: Hexose transporter family
Genes: human SLC5A2; mouse Slc5a2; rat Slc5a2